Possible Homo sapiens genes, matched automatically to the figure's text: CPZ, TRPC4, TRPC1, TRPC5, CTNNB1, RAF1, RHOA, ROCK1, EIF2A, SGK1, STAT3, ABCB1, TRPV1, PGP

Caption: Cancer-associated alterations of Ca2+ fluxes at acidic tumor microenvironment and targets. Tumor cells can harness multiple alterations of Ca2+ fluxes at the plasma membrane in support of tumor progression or resistance to treatment. The channels for calcium inflow include acid-sensing ion channels (ASICs), transient receptor potential (TRP) channels, store operated calcium entry (SOCE), voltage-gated calcium channel (VGCC) and P2X receptors. These channels have been linked to proliferation, migration, inflammation, oxidative stress and superior resistance to drugs through various calcium related signaling pathways. (1) Ca2+ influx through ASIC activates AKT, NF-κB, and Ca2+/RhoA pathways to promote metastasis and produce inflammation and oxidative stress. (2) Activation of TRPV1 induces Ca2+ influx, which subsequently triggers ERK1/2, PI3K, NF-κB, and STAT3 signaling pathways to promote proliferation, migration, and inflammation. (3) TRPV4 and Ca2+ promote tumor metastasis through the RhoA/ROCK1 pathway. (4) TRPC1 mediates Ca2+ entry to activate MAPK and PI3K/AKT signaling pathways. TRPC5 overexpression activates CaMKII/AMPKA/mTOR as well as β-catenin nuclear translocation, ABCB1 expression and leads to chemotherapy resistance. (5) TRPP2/AMPK/PERK/eIF2α signaling pathways involved in cell proliferation. (6) VGCC may promote tumor cell proliferation through mTORC2/AKT pathway. (7) Ca2+ entry through SOCE activates PI3K/AKT/SgK1 to promote migration and leads to drug resistance through the CaN/NFAT pathway. (8) P2X stimulation enhances the PI3K/Akt pathway and NF-κB activity. Several targeting drugs involve the following channels: (1) Drugs targeting ASICs, TRP family members, SOCE, VGCC and P2X receptors; (2) Inhibitors targeting signaling pathways (i.e., PI3K/AKT/mTOR, NF-κB, P-GP, and CaMKII) [Ca2+]i: intracellular free calcium concentration
Paper: Proton-sensing ion channels, GPCRs and calcium signaling regulated by them: implications for cancer. Renhui Ji, et al. Front Cell Dev Biol. 2024;12(NA). PMC10949864, F2
Pathway figure: Cancer-associated alterations of Ca2+ fluxes at acidic tumor microenvironment and targets
